Neuromast hair cell development enabled by atoh1a Drer
GO-CAM causal activity model. Organism: Danio rerio.

Activities:
1. activity of atoh1a [mutant phenotype: PMID 41592563]
   is causally upstream of or within hindbrain development [mutant phenotype: PMID 41592563]
2. activity of atoh1a [mutant phenotype: PMID 41592563]
   is causally upstream of or within neuromast hair cell development [mutant phenotype: PMID 41592563]
3. activity of atoh1a [mutant phenotype: PMID 41592563]
   is causally upstream of or within inner ear development [mutant phenotype: PMID 41592563]

Gene products: atoh1a